EC 1.14.13.163: 6-hydroxy-3-succinoylpyridine 3-monooxygenase (BRENDA)
Reaction: 4-(6-hydroxypyridin-3-yl)-4-oxobutanoate + 2 NADH + 2 H+ + O2 = 2,5-dihydroxypyridine + succinate semialdehyde + 2 NAD+ + H2O
Class: Oxidoreductases > Acting on paired donors, with incorporation or reduction of molecular oxygen > With NADH or NADPH as one donor, and incorporation of one atom of oxygen into the other donor
Synonyms: 6-hydroxy-3-succinoyl-pyridine 3-monooxygenase, 6-hydroxy-3-succinoylpyridine hydroxylase, AWN88_01205, Hsh, HSP 3-monooxygenase, HSP hydroxylase, hspA, hspB, HSPH, HSPHZZ, NADH-dependent HSP hydroxylase, NIC, nicotine hydroxylase, VppD
MetaCyc pathways: nicotine degradation II (pyrrolidine pathway); nicotine degradation III (VPP pathway)

Tang, H.; Wang, S.; Ma, L.; Meng, X.; Deng, Z.; Zhang, D.; Ma, C.; Xu, P. A novel gene, encoding 6-hydroxy-3-succinoylpyridine hydroxylase, involved in nicotine degradation by Pseudomonas putida strain S16 (2008), Appl. Environ. Microbiol., 74, 1567-1574.
Organisms: Pseudomonas putida, Pseudomonas putida S16
Protein: hspA (B1N1A2) [Pseudomonas putida, Pseudomonas putida S16]
Substrates and products: 4-(6-hydroxypyridin-3-yl)-4-oxobutanoate + 2 NADH + 2 H+ + O2 -> 2,5-dihydroxypyridine + succinate semialdehyde + 2 NAD+ + H2O [Pseudomonas putida, Pseudomonas putida S16]
Cofactors: NADH (required) [Pseudomonas putida]
Subunits: x * 38000, SDS-PAGE and calculated [Pseudomonas putida]
Molecular weight: 38000 Da (x * 38000, SDS-PAGE and calculated) [Pseudomonas putida]
pH optimum: 7 (assay at) [Pseudomonas putida]
Temperature optimum: 37 °C (assay at) [Pseudomonas putida]
Cloning: expression in Escherichia coli [Pseudomonas putida]
Names used: NIC [Pseudomonas putida]

Wang, S.; Huang, H.; Xie, K.; Xu, P. Identification of nicotine biotransformation intermediates by Agrobacterium tumefaciens strain S33 suggests a novel nicotine degradation pathway (2012), Appl. Microbiol. Biotechnol., 95, 1567-1578.
Organisms: Agrobacterium tumefaciens, Agrobacterium tumefaciens S33
Substrates and products: 6-hydroxy-3-succinoylpyridine + 2 NADH + 2 H+ + O2 -> 2,5-dihydroxypyridine + succinate semialdehyde + 2 NAD+ + H2O [Agrobacterium tumefaciens, Agrobacterium tumefaciens S33]
Function: physiological function (strain S33 can transform nicotine into renewable hydroxylated-pyridine intermediates by a special pathway, in which at least three intermediates, 6-hydroxy-L-nicotine, 6-hydroxy-3-succinoylpyridine, and 2,5-dihydroxypyridine, have potential to be further chemically modified into useful compounds. Strain S33 is able to transform nicotine to 6-hydroxy-pseudooxynicotine first via the pyridine pathway through 6-hydroxy-L-nicotine and 6-hydroxy-N-methylmyosmine, and then, it turns to the pyrrolidine pathway with the formation of 6-hydroxy-3-succinoylpyridine and 2,5-dihydroxypyridine) [Agrobacterium tumefaciens]
Names used: HSPH [Agrobacterium tumefaciens]

Tang, H.; Yao, Y.; Zhang, D.; Meng, X.; Wang, L.; Yu, H.; Ma, L.; Xu, P. A novel NADH-dependent and FAD-containing hydroxylase is crucial for nicotine degradation by Pseudomonas putida (2011), J. Biol. Chem., 286, 39179-39187.
Organisms: Pseudomonas putida, Pseudomonas putida S16
Protein: hspB (F8G0M4) [Pseudomonas putida, Pseudomonas putida S16]
Substrates and products: 4-(6-hydroxypyridin-3-yl)-4-oxobutanoate + 2 NADH + 2 H+ + O2 -> 2,5-dihydroxypyridine + succinate semialdehyde + 2 NAD+ + H2O [Pseudomonas putida, Pseudomonas putida S16]
Cofactors: FAD [Pseudomonas putida]; no cofactor: NADPH [Pseudomonas putida]; NADH (specific for NADH) [Pseudomonas putida]
Metals and ions: Cu2+ (2 mM, complete loss of activity) [Pseudomonas putida]; Zn2+ (2 mM, complete loss of activity) [Pseudomonas putida]
Activators (+): 6-hydroxy-3-succinoylpyridine (acts as an initial effector and strongly stimulates NADH oxidation) [Pseudomonas putida]
KM: 0.104 mM for 4-(6-hydroxypyridin-3-yl)-4-oxobutanoate (pH 8.0, 25°C) [Pseudomonas putida]; 0.175 mM for NADH (pH 8.0, 25°C) [Pseudomonas putida]
kcat: 2 s-1 for NADH (pH 8.0, 25°C) [Pseudomonas putida]
Specific activity: 4.8 µmol/min/mg (pH 8.0, 25°C) [Pseudomonas putida]
Function: physiological function (gene is essential for nicotine degradation) [Pseudomonas putida]
Variants: deletion of a GADGA motif in the FAD binding-domain results in complete loss of activity in the mutant protein [Pseudomonas putida]
Subunits: dimer (2 * 40000, SDS-PAGE) [Pseudomonas putida]
Molecular weight: 40000 Da (2 * 40000, SDS-PAGE) [Pseudomonas putida]; 80000 Da (PAGE) [Pseudomonas putida]
pH optimum: 8 [Pseudomonas putida]
Temperature optimum: 25 °C [Pseudomonas putida]
pH stability: 7-9 (incubation overnight, 20% loss of activity) [Pseudomonas putida]
Thermal stability: 25 °C (30 min, stable up to) [Pseudomonas putida]
Storage: -20°C, Tris-HCl buffer, stable for several months [Pseudomonas putida]; 4°C Tris-HCl buffer, stable for at least one week [Pseudomonas putida]
Names used: HSP hydroxylase [Pseudomonas putida]; hspB [Pseudomonas putida]

Yu, H.; Tang, H.; Zhu, X.; Li, Y.; Xu, P. Molecular mechanism of nicotine degradation by a newly isolated strain, Ochrobactrum sp. strain SJY1 (2015), Appl. Environ. Microbiol., 81, 272-281 .
Organisms: Ochrobactrum sp.
Protein: A0A075XAG5
Natural substrates and products: 4-(6-hydroxypyridin-3-yl)-4-oxobutanoate + 2 NADH + 2 H+ + O2 -> 2,5-dihydroxypyridine + succinate semialdehyde + 2 NAD+ + H2O
Cofactors: FAD; NADH
Inhibitors (-): Cd2+ (strong inhibition); Cu2+ (strong inhibition); Zn2+ (strong inhibition)
KM: 0.112 mM for NADH (pH 8.0, 25°C, recombinant His-tagged enzyme); 0.201 mM for 4-(6-hydroxypyridin-3-yl)-4-oxobutanoate (pH 8.0, 25°C, recombinant His-tagged enzyme)
kcat: 17.5 s-1 for NADH (pH 8.0, 25°C, recombinant His-tagged enzyme); 21.6 s-1 for 4-(6-hydroxypyridin-3-yl)-4-oxobutanoate (pH 8.0, 25°C, recombinant His-tagged enzyme)
Function: evolution (sequence alignment and phylogenetic analysis suggests that the VPP pathway, which evolved independently from nicotinic acid degradation, might have a closer relationship with the pyrrolidine pathway); metabolism (strain SJY1 efficiently degrades nicotine via a variant of the pyridine and pyrrolidine pathways (the VPP pathway), highlighting bacterial metabolic diversity in relation to nicotine degradation, a 97-kbp DNA fragment containing six nicotine degradation-related genes is obtained by gap closing from the genome sequence of strain SJY1, gene vppD gene encodes an NADH-dependent flavin-containing monooxygenase, which catalyzes the hydroxylation of 6-hydroxy-3-succinoylpyridine to 2,5-dihydroxypyridine. Nicotine degradation pathway in strain SJY1, detailed overview); the ativity of VppD is 10fold higher than the activity of the hydroxylase (HspB) from Pseudomonas putida strain S16
Source tissue: culture condition:nicotinic acid-grown cell (strain SJY uses nicotine as a sole source of carbon, nitrogen, and energy)
pH optimum: 8
Temperature optimum: 25 °C
Cloning: gene vppD cloned from a 97-kbp DNA fragment containing six nicotine degradation-related genes which is obtained by gap closing from the genome sequence of strain SJY1, DNA and amino acid sequence determination and analysis, sequence comparisons and phylogenetic analysis, recombinant expression of His-tagged enzyme in Escherichia coli strain BL21(DE3)
Purification: recombinant His-tagged enzyme from Escherichia coli strain BL21(DE3) by nickel affinity chromatography. FAD is partly lost during the purification
Names used: VppD

Li, H.; Xie, K.; Yu, W.; Hu, L.; Huang, H.; Xie, H.; Wang, S. Nicotine dehydrogenase complexed with 6-hydroxypseudooxynicotine oxidase involved in the hybrid nicotine-degrading pathway in Agrobacterium tumefaciens S33 (2016), Appl. Environ. Microbiol., 82, 1745-1755 .
Organisms: Agrobacterium tumefaciens, Agrobacterium tumefaciens S33
Protein: W8E0Y0 [Agrobacterium tumefaciens, Agrobacterium tumefaciens S33]
Natural substrates and products: 4-(6-hydroxypyridin-3-yl)-4-oxobutanoate + 2 NADH + 2 H+ + O2 -> 2,5-dihydroxypyridine + succinate semialdehyde + 2 NAD+ + H2O [Agrobacterium tumefaciens, Agrobacterium tumefaciens S33]
Cofactors: FAD (required for activity) [Agrobacterium tumefaciens]; NADH (dependent on) [Agrobacterium tumefaciens]
Function: metabolism (6-hydroxy-3-succinoylpyridine hydroxylase catalyzes a central step of nicotine degradation. 6-Hydroxy-3-succinoylpyridine (HSP) is a key intermediate connecting the two pathways, pyridine pathway and pyrrolidine pathway, detailed overview) [Agrobacterium tumefaciens]; physiological function (the key enzyme HSP hydroxylase is involved in the fused nicotine degradation pathway of the pyridine and pyrrolidine pathways) [Agrobacterium tumefaciens]
Names used: 6-hydroxy-3-succinoylpyridine hydroxylase [Agrobacterium tumefaciens]; AWN88_01205 (gene name, UniProt) [Agrobacterium tumefaciens]; Hsh [Agrobacterium tumefaciens]; HSP hydroxylase [Agrobacterium tumefaciens]

Wei, T.; Zang, J.; Zheng, Y.; Tang, H.; Huang, S.; Mao, D. Characterization of a novel nicotine hydroxylase from Pseudomonas sp. ZZ-5 that catalyzes the conversion of 6-hydroxy-3-succinoylpyridine into 2,5-dihydroxypyridine (2017), Catalysts, 7, 272-281 .
Organisms: Pseudomonas sp. ZZ-5
Protein: isolated from soil samples obtained from a field under continuous tobacco cropping in Henan, P.R. China
Natural substrates and products: 4-(6-hydroxypyridin-3-yl)-4-oxobutanoate + 2 NADH + 2 H+ + O2 -> 2,5-dihydroxypyridine + succinate semialdehyde + 2 NAD+ + H2O
Substrates and products: 4-(6-hydroxypyridin-3-yl)-4-oxobutanoate + 2 NADH + 2 H+ + O2 -> 2,5-dihydroxypyridine + succinate semialdehyde + 2 NAD+ + H2O (the enzyme efficiently catalyzes the conversion of 6-hydroxy-3-succinoylpyridine (HSP) into 2,5-dihydroxypyridine (2,5-DHP) and succinic acid in the presence of NADH and FAD); assay method optimization, overview. Product identification by LC-MS
Cofactors: FAD; NADH
Metals and ions: the enzyme is not significantly affected by Ni2+, Ca2+, K+, and Na+ at 5 mM. The enzyme is no metalloenzyme
Inhibitors (-): acetone (inhibits at 20% v/v); chloroform (inhibits at 20% v/v); Co2+ (inhibits at 5 mM); Cu2+ (inhibits at 5 mM); dimethylformamide (inhibits at 20% v/v); DMSO (inhibits slightly by 10% at 20% v/v); EDTA (inhibits 15-20% at 0.5-5 mM); Fe2+ (inhibits at 5 mM); formaldehyde (inhibits at 20% v/v); methanol (inhibits at 20% v/v); Mg2+ (slight inhibition); Mn2+ (slight inhibition); no inhibition by Twen-20, Tween-40, and Tween-80 at 1% w/v; Span-20 (at 1% w/v by over 50%); SPAN-40 (at 1% w/v by over 50%); Toluene (inhibits at 20% v/v); Triton X-100 (at 1% w/v by over 50%); Zn2+ (inhibits at 5 mM)
KM: 0.18 mM for 4-(6-hydroxypyridin-3-yl)-4-oxobutanoate (pH 8.5, 30°C); 0.23 mM for NADH (pH 8.5, 30°C)
kcat: 1.3 s-1 for NADH (pH 8.5, 30°C); 2.1 s-1 for 4-(6-hydroxypyridin-3-yl)-4-oxobutanoate (pH 8.5, 30°C)
kcat/KM: 5.7 mM-1 s-1 for NADH (pH 8.5, 30°C); 11.7 mM-1 s-1 for 4-(6-hydroxypyridin-3-yl)-4-oxobutanoate (pH 8.5, 30°C)
Specific activity: 5.1 µmol/min/mg (purified native enzyme, pH 8.5, 30°C); 31.8 µmol/min/mg (purified recombinant His-tagged enzyme, pH 8.5, 30°C)
Subunits: x * 45000, SDS-PAGE, x * 44300 , about, sequence calculation
pH optimum: 8.5
pH range: 6-9.7 (activity range, profile overview)
Temperature optimum: 30 °C
Temperature range: 5-45 °C (activity range, profile overview)
pH stability: 7-9 (purified enzyme, 30°C, 30 min, over 50% activity remaining within this range)
Thermal stability: 30 °C (purified enzyme, pH 8.5, 120 min, only slight loss of activity); 40 °C (purified enzyme, pH 8.5, 30 min, loss of 60% activity)
Cloning: recombinant expression of His-tagged enzyme in Escherichia coli strain B21-Codon Plus(DE3)-RIL
Purification: native enzyme 17.6fold to homogeneity by ammonium sulfate fractionation, anion exchange and hydrophobic interaction chromatography, and gel filtration, recombinant His-tagged enzyme 6.2fold from Escherichia coli strain B21-Codon Plus(DE3)-RIL by nickel affinity chromatography and gel filtration
Application: synthesis (enzyme HSPHZZ can be used for the enzymatic production of 2,5-dihydroxypyridine in biotechnology applications. 85.3 mg/l 2,5-dihydroxypyridine is produced in 40 min with a conversion of 74.9% at 30°C, pH 8.5, 1.0 mM substrate concentration, and 0.001 mM enzyme concentration)
Names used: HSP hydroxylase; HSPHZZ; nicotine hydroxylase

Yu, H.; Hausinger, R.; Tang, H.; Xu, P. Mechanism of the 6-hydroxy-3-succinoyl-pyridine 3-monooxygenase flavoprotein from Pseudomonas putida S16 (2014), J. Biol. Chem., 289, 29158-29170 .
Organisms: Pseudomonas putida, Pseudomonas putida S16
Reaction and mechanism: 4-(6-hydroxypyridin-3-yl)-4-oxobutanoate + 2 NADH + 2 H+ + O2 = 2,5-dihydroxypyridine + succinate semialdehyde + 2 NAD+ + H2O (catalytic mechanism, overview. In contrast to conclusions reported previously, the second product of the HspB reaction is shown to be succinate, with isotope labeling experiments providing direct evidence that the newly introduced oxygen atom of succinate is derived from H2O. Reduced HspB reacts with oxygen to form a C(4a)-(hydro)peroxyflavin intermediate before it is converted to the oxidized flavoenzyme species. The formed C(4a)-hydroperoxyflavin intermediate reacts with HSP to form an intermediate that is hydrolyzed to the products 2,5-dihydroxypyridine and succinate) [Pseudomonas putida]
Natural substrates and products: 4-(6-hydroxypyridin-3-yl)-4-oxobutanoate + 2 NADH + 2 H+ + O2 -> 2,5-dihydroxypyridine + succinate semialdehyde + 2 NAD+ + H2O [Pseudomonas putida, Pseudomonas putida S16]
Substrates and products: mass spectrometric analysis of substrates and products, with recombinant enzyme [Pseudomonas putida, Pseudomonas putida S16]
Cofactors: FAD [Pseudomonas putida]; NADH [Pseudomonas putida]
KM: stopped-flow spectroscopy and kinetic analysis [Pseudomonas putida]; 0.0294 mM for NADH (pH 8.0, 25°C, recombinant His-tagged enzyme) [Pseudomonas putida]; 0.173 mM for 4-(6-hydroxypyridin-3-yl)-4-oxobutanoate (pH 8.0, 25°C, recombinant His-tagged enzyme) [Pseudomonas putida]
kcat: 5.49 s-1 for NADH (pH 8.0, 25°C, recombinant His-tagged enzyme) [Pseudomonas putida]; 7.74 s-1 for 4-(6-hydroxypyridin-3-yl)-4-oxobutanoate (pH 8.0, 25°C, recombinant His-tagged enzyme) [Pseudomonas putida]
Function: evolution (phylogenetic analysis reveals that HspB is the most closely related to two p-nitrophenol 4-monooxygenases, and the experimental results exhibit that p-nitrophenol is a substrate of HspB) [Pseudomonas putida]; free H2O2 does not catalyze the HspB enzyme reaction [Pseudomonas putida]; physiological function (6-hydroxy-3-succinoyl-pyridine (HSP) 3-monooxygenase (HspB) is a flavoprotein essential to the pyrrolidine pathway of nicotine degradation, it catalyzes pyridine-ring beta-hydroxylation, resulting in carbon-carbon cleavage and production of 2,5-dihydroxypyridine) [Pseudomonas putida]
pH optimum: 8 (assay at) [Pseudomonas putida]
Temperature optimum: 25 °C (assay at) [Pseudomonas putida]
Storage: -80°C, purified recombinant His-tagged enzyme HspB, as a frozen solution or dry powder, no change in activity for at least 3 months, pH 8.0 [Pseudomonas putida]
Cloning: gene hspB, phylogenetic analysis and tree, recombinant expression of His6-tagged enzyme in Escherichia coli strain BL21(DE3) [Pseudomonas putida]
Purification: recombinant His6-tagged enzyme from Escherichia coli strain BL21(DE3) by nickel affinity chromatography [Pseudomonas putida]
Names used: 6-hydroxy-3-succinoyl-pyridine 3-monooxygenase [Pseudomonas putida]; HSP 3-monooxygenase [Pseudomonas putida]; hspB [Pseudomonas putida]

Li, H.; Xie, K.; Huang, H.; Wang, S. 6-hydroxy-3-succinoylpyridine hydroxylase catalyzes a central step of nicotine degradation in Agrobacterium tumefaciens S33 (2014), PLoS ONE, 9, e103324 .
Organisms: Agrobacterium tumefaciens, Agrobacterium tumefaciens S33
Protein: W8E0Y0 (i.e. Rhizobium radiobacter) [Agrobacterium tumefaciens, Agrobacterium tumefaciens S33]
Natural substrates and products: 4-(6-hydroxypyridin-3-yl)-4-oxobutanoate + 2 NADH + 2 H+ + O2 -> 2,5-dihydroxypyridine + succinate semialdehyde + 2 NAD+ + H2O [Agrobacterium tumefaciens, Agrobacterium tumefaciens S33]
Substrates and products: 4-(6-hydroxypyridin-3-yl)-4-oxobutanoate + 2 NADH + 2 H+ + O2 -> 2,5-dihydroxypyridine + succinate semialdehyde + 2 NAD+ + H2O (oxidative decarboxylation of HSP to 2,5-dihydroxypyridine in presence of NADH and FAD) [Agrobacterium tumefaciens, Agrobacterium tumefaciens S33]; no activity with p-nitrophenol or 6-hydroxynicotinate as substrates [Agrobacterium tumefaciens, Agrobacterium tumefaciens S33]
Cofactors: FAD (required for activity) [Agrobacterium tumefaciens]; NADH (dependent on) [Agrobacterium tumefaciens]
Specific activity: 10.3 µmol/min/mg (purified native enzyme, pH 8.0, 30°C) [Agrobacterium tumefaciens]; 18.8 µmol/min/mg (purified recombinant enzyme, pH 8.0, 30°C) [Agrobacterium tumefaciens]
Function: metabolism (6-hydroxy-3-succinoylpyridine hydroxylase catalyzes a central step of nicotine degradation. 6-Hydroxy-3-succinoylpyridine (HSP) is a key intermediate connecting the two pathways, pyridine pathway and pyrrolidine pathway, overview) [Agrobacterium tumefaciens]; physiological function (the key enzyme HSP hydroxylase is involved in the fused nicotine degradation pathway of the pyridine and pyrrolidine pathways) [Agrobacterium tumefaciens]
Subunits: homodimer (2 * 45000, SDS-PAGE) [Agrobacterium tumefaciens]
Molecular weight: 90000 Da (gel filtration) [Agrobacterium tumefaciens]
pH optimum: 8 [Agrobacterium tumefaciens]
Temperature optimum: 30 °C (assay at) [Agrobacterium tumefaciens]
Cloning: DNA and amino acid sequence determination and analysis, sequence comparisons, RT-PCR expression analysis, recombinant expression of His-tagged enzyme in Escherichia coli strain BL21(DE3) [Agrobacterium tumefaciens]
Purification: native enzyme 64.4fold from Agrobacterium tumefaciens strain S33 cells by ammonium sulfate fractionation, hydrophobic interaction chromatography, desalting gel filtration, and two different steps of anion exchange chromatography, followed by gel filtration. Recombinant His-tagged enzyme from Escherichia coli strain BL21(DE3) by nickel affinity chromatography, anion exchange chromatography, and ultrafiltration. During purification, all the buffers are supplemented with 0.005 mM FAD. When FAD is omitted, the purification yield is very low [Agrobacterium tumefaciens]
Application: synthesis (development of an efficient process to transform HSP into 2,5-dihydroxypyridine (2,5-DHP) with heterologously expressed HSP hydroxylase and NADH-regenerating system, because 2,5-DHP, the product of the reaction catalyzed by HSP hydroxylase, is a valuable precursor for the chemical synthesis of 5-aminolevulinic acid, which is applied as a plant growth hormone, a herbicide and in cancer therapy) [Agrobacterium tumefaciens]
Names used: 6-hydroxy-3-succinoylpyridine hydroxylase [Agrobacterium tumefaciens]; AWN88_01205 (gene name, UniProt) [Agrobacterium tumefaciens]; HSP hydroxylase [Agrobacterium tumefaciens]; NADH-dependent HSP hydroxylase [Agrobacterium tumefaciens]

Dong, C.; Zheng, Y.; Tang, H.; Long, Z.; Li, J.; Zhang, Z.; Liu, S.; Mao, D.; Wei, T. Highly efficient synthesis of 2,5-dihydroxypyridine using Pseudomonas sp. ZZ-5 nicotine hydroxylase immobilized on immobead 150 (2018), Catalysts, 8, 548 .
Organisms: Pseudomonas sp. ZZ-5
Application: synthesis (production of 2,5-dihydroxypyridine from 6-hydroxy-3-succinoylpyridine in the presence of NADH and FAD using nicotine hydroxylase covalently immobilized on Immobead 150. At a protein loading of 15 mg/g, ImmHSPHZZ converts 93.6% of 6-hydroxy-3-succinoylpyridine to 2,5-dihydroxypyridine in 6 h. The optimal concentrations of ImmHSPHZZ and substrate are 30 mg/l and 0.75 mM, respectively. Under optimal conditions, 94.5 mg/l of 2,5-dihydroxypyridine is produced after 30 min with 85.4% conversion)
Names used: HSPH

Wang, W.; Zhu, X.; Liu, X.; Wu, W.; Xu, P.; Tang, H. Cloning and characterization the nicotine degradation enzymes 6-hydroxypseudooxynicotine amine oxidase and 6-hydroxy-3-succinoylpyridine hydroxylase in Pseudomonas geniculata N1 (2019), Int. Biodeter. Biodegrad., 142, 83-90 .
Organisms: Stenotrophomonas geniculata, Stenotrophomonas geniculata N1
Protein: A0A0L8AFM7 [Stenotrophomonas geniculata, Stenotrophomonas geniculata N1]
Substrates and products: 4-(6-hydroxypyridin-3-yl)-4-oxobutanoate + 2 NADH + 2 H+ + O2 -> 2,5-dihydroxypyridine + succinate semialdehyde + 2 NAD+ + H2O [Stenotrophomonas geniculata, Stenotrophomonas geniculata N1]
Cofactors: FAD (sequence contains a FAD-binding domain) [Stenotrophomonas geniculata]
Inhibitors (-): Cd2+ (strong inhibition) [Stenotrophomonas geniculata]; Zn2+ (strong inhibition) [Stenotrophomonas geniculata]
KM: 0.0359 mM for 4-(6-hydroxypyridin-3-yl)-4-oxobutanoate (pH 8, 25°C) [Stenotrophomonas geniculata]; 0.0756 mM for NADH (pH 8, 25°C) [Stenotrophomonas geniculata]
Expression: up-regulated (expression is significantly upregulated in response to nicotine) [Stenotrophomonas geniculata]
pH optimum: 8.5 [Stenotrophomonas geniculata]
Temperature optimum: 20 °C [Stenotrophomonas geniculata]
Names used: HSP monooxygenase [Stenotrophomonas geniculata]; W7K_00670 [Stenotrophomonas geniculata]